Reaction: AH2 (MNXM1102421) + myrtenic acid (MNXM12317) = A (MNXM35) + Myrtenal (MNXM7548) + H2O (WATER)
Not balanced or not checked.
Compounds:
- AH2 (MNXM1102421; seedM:cpd11610)
- myrtenic acid (MNXM12317; chebi:25459), C10H14O2, charge 0, SMILES CC1(C)C2CC=C(C(=O)O)C1C2
- A (MNXM35; chebi:13193), H4*, charge 0, SMILES [H][*]([H])([H])[H]
- Myrtenal (MNXM7548; keggC:C11939), C10H14O, charge 0, SMILES CC1(C)C2CC=C(C=O)C1C2
- H2O (WATER; mnx:WATER), H2O, charge 0, SMILES [H]O[H]

The same reaction in each source database:
- ModelSEED: H2O + Myrtenal + A = Myrtenic acid + AH2

Names: Myrtenal dehydrogenase; R06403
EC numbers: 1.2.-.-
Source identifiers: ModelSEED rxn07107
MetaNetX MNXR135498
